# Sulfate-binding protein (sbp, PA0283); also called Sulfate starvation-induced protein 2, SSI2

Organism: Pseudomonas aeruginosa PAO1
Location: Periplasm
General function: Involved in transporter activity
Specific function: This protein specifically binds sulfate and is involved in its transmembrane transport

## Reactions
Adenosine triphosphate + Water + Sulfate => Adenosine diphosphate + Phosphate + Hydrogen ion + Sulfate + ADP

## Metabolites
Adenosine triphosphate; ADP; Hydrogen ion; Molybdate; Phosphate; Sulfate; Thiosulfate; Water

## Gene Ontology
Component: cell part; outer membrane-bounded periplasmic space; periplasmic space
Function: anion transmembrane transporter activity; inorganic anion transmembrane transporter activity; ion transmembrane transporter activity; secondary active sulfate transmembrane transporter activity; substrate-specific transmembrane transporter activity; sulfate transmembrane transporter activity; sulfate transmembrane-transporting ATPase activity; transmembrane transporter activity; transporter activity
Process: anion transport; establishment of localization; inorganic anion transport; ion transport; sulfate transport; transport